Organism: Mus musculus
Source: PhosphoSitePlus regulatory sites

Modified sites with a known effect (2):
- T171 phosphorylation: VRGSRLDtRPILDSR | domain CEBP1_N | function: molecular association, regulation | process: neural plasticity; translation, altered; cytoskeletal reorganization; translation, induced | protein binding: PARN (disrupted) | note: spine density and shape, long-term depression and motor coordination ; PARN release, polyadenylation | PMID 17567800; 22727665
- S177 phosphorylation: DTRPILDsRSSSPSD | domain CEBP1_N | process: neural plasticity; cytoskeletal reorganization; translation, induced | note: spine density and shape, long-term depression and motor coordination | PMID 17567800

Protein: Cpeb1 (cytoplasmic polyadenylation element binding protein 1)
Protein type: RNA-binding; Translation
UniProt: P70166
